Hydroxyatrazine (cpd03960) in ModelSEED biochemistry

formula C8H15N5O, charge 0, mass 197.0; SMILES CCNc1nc(=O)nc(NC(C)C)[nH]1; InChIKey NFMIMWNQWAWNDW-UHFFFAOYSA-N

Synonyms: 2-hydroxy-4-(ethylamino)-6-(isopropylamino)-s-triazine; 2-hydroxyatrazine; 4-(Ethylamino)-2-hydroxy-6-(isopropylamino)-1,3,5-triazine; 4-(ethylamino)-2-hydroxy-6-(isopropylamino)-1,3,5-triazine; 4-(ethylamino)-6-(isopropylamino)-1,3,5-triazin-2-ol; 4-(ethylamino)-6-(isopropylamino)-s-triazin-2-ol; hydroxydechloroatrazine

KEGG C06552; MetaCyc HYDROXYATRAZINE; ChEBI 18316; BiGG hatrz

Formed in:
- Ethylamine + N-Isopropylammelide => H2O + H+ + Hydroxyatrazine (rxn03845, EC 3.5.4.43, 3.5.99.3)
- H2O + Atrazine <=> H+ + Cl- + Hydroxyatrazine (rxn06933, EC 3.8.1.8)
Consumed in:
- Hydroxyatrazine => H2O + Atrazine (rxn03844, EC 3.8.1.8)
- H2O + H+ + Hydroxyatrazine => 2,4-Dihydroxy-6-(N'-ethyl)amino-1,3,5-triazine + 2-Propanamine (rxn25244)